kresoxim-methyl
Mus musculus, Comparative Toxicogenomics Database, MeSH C469328

Kresoxim-methyl results in decreased activity of protein:
- Gpx1 (PMID 30064279)

Effects on cell and tissue processes:
- kresoxim-methyl results in decreased cell migration, in Neurons, Cell Line, Tumor (PMID 30064279)
- kresoxim-methyl results in increased negative regulation of hh target transcription factor activity, in NIH 3T3 Cells (PMID 30818834)
- kresoxim-methyl inhibits the reaction [Vitamin A results in increased positive regulation of retinoic acid receptor signaling pathway], in Embryo, Mammalian, Fibroblasts, Cell Line (PMID 30818834)
- kresoxim-methyl results in increased reactive oxygen species biosynthetic process, in Neurons, Cell Line, Tumor, Mitochondria (PMID 30064279)
- kresoxim-methyl results in decreased regulation of membrane potential, in Neurons, Cell Line, Tumor, Mitochondria (PMID 30064279)
- kresoxim-methyl results in increased superoxide anion generation, in Cerebral Cortex, Neurons, Cells, Cultured (PMID 27029645)
